sesquiterpenes biosynthetic gene cluster (FunBGCs FBGC00445)

Organism: Metarhizium robertsii ARSEF 23
Core enzymes: TC (Class1)

Genes, in cluster order
- MaaBTPSL (MAA_08668; XP_007824857.1): terpene synthase MaaBTPSL

References: PMID 31239482, doi:10.1038/s41598-019-45532-1